Text mining of the figure suggests these Homo sapiens genes: NOTCH1, HES1, HES5

Caption: Working model. A, in wild-type mice, adropin cooperates with NB-3 to regulate the Notch1 signaling pathway for normal cerebellar development. Adropin may be important for NB-3 recruitment, enrichment, and/or binding affinity to Notch1 receptor and then affects brain development, locomotor activity, and coordination. B, in adropin knockout mice, less NB-3 was recruited, and the Notch1 signaling pathway was repressed. This may affect brain development and, hence, locomotor activity and coordination.
Paper: Adropin Is a Brain Membrane-bound Protein Regulating Physical Activity via the NB-3/Notch Signaling Pathway in Mice. Chi-Ming Wong, et al. J Biol Chem. 2014 Sep 12;289(37):25976-25986. PMC4162195, F6
Pathway figure: Working model
